Pathway figure: Integrated regulation of chondrogenic differentiation in mesenchymal stem cells and differentiation of cancer cells
Paper: Integrated regulation of chondrogenic differentiation in mesenchymal stem cells and differentiation of cancer cells. Xiaohui Yang, et al. Cancer Cell Int. 2022;22:169. PMC9052535, F1
Automatic matches of the figure's words to Homo sapiens gene names (unchecked): SHC1, GRB2, SMAD2, SMAD3, TAB1, SMAD4, SMAD1, SMAD5, SMO, SUFU, WWP2, SOX9, RUNX2, LRP6, LRP5, COL2A1, ACAN, CTNNB1, SOX5, SOX6, APC, RBPJ, HEY

Caption: Signaling pathways and proteins involved in chondrogenic differentiation of mesenchymal stem cells. R-SMAD-dependent TGF-β and Hedgehog pathways can promote the overexpression of Sox9, whereas Notch and Wnt pathways can inhibit chondrogenic transcription factor Sox9. FGF can act on R-SMAD-independent TGF-β pathway, thus playing a part in chondrogenic differentiation. There are other molecules that interact with Sox9, such as osteogenic transcription factor Runx2, peroxisome proliferator-activated receptor-gamma coactivator 1-alpha (PGC1-α) and the member of histone acetyltransferase family P300/CBP
